MNXR180830: phospholipid: diacylglycerol acyltransferase (16:0)

Reaction: 1,2-Diacyl-sn-glycerol (1,2-di-(9Z)-octadecenoyl, 18:1(9Z)/18:1(9Z)) + 1-(11Z)-octadecenoyl,2-hexadecanoyl-sn-glycerol 3-phosphate = Triacylglycerol (18:1(9Z)/18:1(9Z)/16:0) + 1-octadec-11-enoyl-sn-glycerol 3-phosphate
Not balanced or not checked.
Compounds:
- 1,2-Diacyl-sn-glycerol (1,2-di-(9Z)-octadecenoyl, 18:1(9Z)/18:1(9Z)) (MNXM145565; biggM:12dgr1819Z1819Z)
- 1-(11Z)-octadecenoyl,2-hexadecanoyl-sn-glycerol 3-phosphate (MNXM145696; biggM:pa18111Z160)
- Triacylglycerol (18:1(9Z)/18:1(9Z)/16:0) (MNXM728558; seedM:cpd30599)
- 1-octadec-11-enoyl-sn-glycerol 3-phosphate (MNXM732146; seedM:cpd15328)

The same reaction in each source database:
- ModelSEED rxn35075 (phospholipid: diacylglycerol acyltransferase (16:0); R_PLDAGAT1819Z1819Z1601): 1,2-Diacyl-sn-glycerol (1,2-di-(9Z)-octadecenoyl, 18:1(9Z)/18:1(9Z)) + 1-(11Z)-octadecenoyl,2-hexadecanoyl-sn-glycerol 3-phosphate = 1-octadec-11-enoyl-sn-glycerol 3-phosphate + Triacylglycerol (18:1(9Z)/18:1(9Z)/16:0)
